4-acetylantroquinonol B
Homo sapiens, Comparative Toxicogenomics Database, MeSH C555021

4-acetylantroquinonol B results in decreased expression of protein:
- BCL2, BRCA1, CCNA2, CCND1, CCNE1, CDK2, CDK4 (PMID 33727089)
- EZH2, JAK2, LGR5, NANOG, SUZ12, TYK2 (PMID 26235807)
- ATG5, ATG7 (PMID 28408137)

4-acetylantroquinonol B results in decreased expression of mRNA:
- CTNNB1, LGR5, SMO, SOX2 (PMID 26235807)
- CDK2, CDK4 (PMID 33727089)

4-acetylantroquinonol B results in decreased phosphorylation of protein:
- CHEK1, CHEK2 (PMID 33727089)
- GSK3B, MTOR (PMID 28408137)
- SRC, STAT3 (PMID 26235807)

4-acetylantroquinonol B results in increased expression of protein:
- BAK1, BAX (PMID 33727089)

4-acetylantroquinonol B results in increased cleavage of protein:
- CASP3, PARP1 (PMID 33727089)

4-acetylantroquinonol B results in increased phosphorylation of protein:
- H2AX (PMID 33727089)

4-acetylantroquinonol B results in decreased expression of protein modified form:
- JAK2 (PMID 26235807)

Interactions in context:
- 4-acetylantroquinonol B results in decreased expression of and results in decreased phosphorylation of CDK2 protein (PMID 33727089)
- CDK2 protein affects the reaction [4-acetylantroquinonol B results in increased phosphorylation of H2AX protein] (PMID 33727089)
- 4-acetylantroquinonol B results in decreased expression of and results in decreased phosphorylation of CDK4 protein (PMID 33727089)
- CDK4 protein affects the reaction [4-acetylantroquinonol B results in increased phosphorylation of H2AX protein] (PMID 33727089)

Effects on cell and tissue processes:
- 4-acetylantroquinonol B results in decreased activation of protein kinase B activity, in Ovary, Epithelial Cells, Cell Line, Tumor (PMID 28408137)
- 4-acetylantroquinonol B results in increased apoptotic process, in Breast, Cell Line, Tumor (PMID 33727089)
- 4-acetylantroquinonol B promotes the reaction [Fluorouracil results in increased cell death], in Colon, Cell Line, Tumor (PMID 26235807)
- 4-acetylantroquinonol B results in increased cell death, in Colon, Cell Line, Tumor (PMID 26235807)
- [4-acetylantroquinonol B co-treated with palbociclib] results in decreased cellular metabolic process, in Breast, Cell Line, Tumor (PMID 33727089)
- 4-acetylantroquinonol B results in decreased cellular metabolic process, in Breast, Cell Line, Tumor (PMID 33727089)
- [4-acetylantroquinonol B results in increased negative regulation of mitotic cell cycle] which results in increased G1 to G0 transition, in Breast, Cell Line, Tumor (PMID 33727089)
- [4-acetylantroquinonol B results in increased negative regulation of mitotic cell cycle] which results in decreased G2/M transition of mitotic cell cycle, in Breast, Cell Line, Tumor (PMID 33727089)
- [4-acetylantroquinonol B results in increased negative regulation of mitotic cell cycle] which results in increased mitotic S phase, in Breast, Cell Line, Tumor (PMID 33727089)
- 4-acetylantroquinonol B affects the reaction [CDK2 protein affects negative regulation of mitotic cell cycle], in Breast, Cell Line, Tumor (PMID 33727089)
- 4-acetylantroquinonol B affects the reaction [CDK4 protein affects negative regulation of mitotic cell cycle], in Breast, Cell Line, Tumor (PMID 33727089)
- 4-acetylantroquinonol B results in increased negative regulation of mitotic cell cycle, in Breast, Cell Line, Tumor (PMID 33727089)
- 4-acetylantroquinonol B results in increased positive regulation of apoptotic process, in Ovary, Epithelial Cells, Cell Line, Tumor (PMID 28408137)
- ATG5 protein inhibits the reaction [4-acetylantroquinonol B results in increased positive regulation of apoptotic process], in Ovary, Epithelium, Cell Line, Tumor (PMID 28408137)
- 4-acetylantroquinonol B results in decreased positive regulation of autophagy, in Ovary, Epithelial Cells, Cell Line, Tumor (PMID 28408137)
- 4-acetylantroquinonol B promotes the reaction [Cisplatin results in increased positive regulation of cell death], in Ovary, Epithelial Cells, Cell Line, Tumor (PMID 28408137)
- Cisplatin promotes the reaction [4-acetylantroquinonol B results in increased positive regulation of cell death], in Ovary, Epithelial Cells, Cell Line, Tumor (PMID 28408137)
- 4-acetylantroquinonol B results in decreased positive regulation of cell migration, in Colon, Cell Line, Tumor (PMID 26235807)
- 4-acetylantroquinonol B results in decreased positive regulation of cell population proliferation, in Ovary, Epithelial Cells, Cell Line, Tumor (PMID 28408137)
- ATG5 protein inhibits the reaction [4-acetylantroquinonol B results in decreased positive regulation of cell population proliferation], in Ovary, Epithelium, Cell Line, Tumor (PMID 28408137)
- 4-acetylantroquinonol B results in decreased positive regulation of stem cell population maintenance, in Colon, Cell Line, Tumor (PMID 26235807)
- 4-acetylantroquinonol B promotes the reaction [Cisplatin results in increased protein lipidation involved in autophagosome assembly], in Ovary, Epithelial Cells, Cell Line, Tumor (PMID 28408137)
- 4-acetylantroquinonol B results in decreased protein lipidation involved in autophagosome assembly, in Ovary, Epithelial Cells, Cell Line, Tumor (PMID 28408137)
- 4-acetylantroquinonol B results in increased response to antineoplastic agent, in Ovary, Epithelial Cells, Cell Line, Tumor (PMID 28408137)
- [4-acetylantroquinonol B results in increased response to antineoplastic agent] which results in increased susceptibility to Cisplatin, in Ovary, Epithelial Cells, Cell Line, Tumor (PMID 28408137)
